Olfr659 (MGI:MGI:3030493)
GO-CAM causal activity model. Organism: Mus musculus.

Annotated activities:
- Or52n20 acts causally upstream of or within G protein-coupled receptor signaling pathway [sequence alignment: PMID 14611657]
- Or52n20 acts causally upstream of or within sensory perception of smell [sequence alignment: PMID 14611657]
- Or52n20 has olfactory receptor activity [sequence alignment: PMID 14611657]
Other statements:
- Or52n20 (located in membrane) [sequence alignment: PMID 14611657]